versicolorin B biosynthesis

Organisms with evidence: Aspergillus flavus, Aspergillus nidulans, Aspergillus parasiticus, Aspergillus versicolor
Source: MetaCyc
The source copy stores no step order; order and directions below are inferred from shared metabolites.

Reactions in order:
1. (1'S,5'S)-averufin + a reduced [NADPH-hemoprotein reductase] + oxygen => hydroxyversicolorone + an oxidized [NADPH-hemoprotein reductase] + H2O (EC 1.14.14.-; RXN-9486)
   enzyme: averufin monooxygenase [Aspergillus parasiticus], encoded by cypX (P875_00052993)
2. H+ + hydroxyversicolorone + NADPH + oxygen => versiconal hemiacetal acetate + NADP+ + H2O (RXN-9487)
   enzyme: versiconal hemiacetal acetate synthase [Aspergillus parasiticus], encoded by moxY (P875_00052982); located in cytosol
3. versiconal hemiacetal acetate + H2O => versiconal + acetate (EC 3.1.1.94; RXN-9488)
   enzyme: versiconal hemiacetal acetate esterase [Aspergillus parasiticus], encoded by estA (P875_00052989-2); inhibited by dichlorvos; located in cytosol
4. versiconal => versicolorin B + H2O + H+ (EC 4.2.1.143; RXN-9494)
   enzyme: versiconal cyclase [Aspergillus parasiticus], encoded by vbs (P875_00052980); inhibited by versicolorin B
5. hydroxyversicolorone + NADPH => versicolorone + NADP+ (EC 1.1.1.353; RXN-9489)
   enzyme: hydroxyversicolorone reductase, gene not recorded (protein versiconal hemiacetal acetate reductase)
   follows step 1
6. H+ + versicolorone + NADPH + oxygen => versiconol acetate + NADP+ + H2O (RXN-9492)
   enzyme: versiconal acetate synthase [Aspergillus parasiticus], encoded by moxY (P875_00052982); located in cytosol
7. versiconal hemiacetal acetate + NADPH => versiconol acetate + NADP+ (EC 1.1.1.353; RXN-9490)
   enzyme: versiconal hemiacetal acetate reductase, gene not recorded
   follows step 2
8. versiconol acetate + H2O => versiconol + acetate (EC 3.1.1.94; RXN-9493)
   enzyme: versiconol acetate esterase [Aspergillus parasiticus], encoded by estA (P875_00052989-2); inhibited by dichlorvos; located in cytosol
   follows step 6
9. versiconal + NADPH => versiconol + NADP+ (EC 1.1.1.353; RXN-9491)
   enzyme: versiconal reductase, gene not recorded (protein versiconal hemiacetal acetate reductase)
   follows step 3

Genes (4): cypX, moxY, estA, vbs

Identifier: PWY-5955
Pathway class: Toxin Biosynthesis
Part of: superpathway of aflatoxin biosynthesis
Expected taxonomic range: Fungi
References: PMID 18486503, 17620135, 17665189, 16108793, 16535712, 18246345, 9771940, 16448506, 8968101, 7618880, 12513978, 15022028, 1770361, 8368837, 15094053, 15006741

Summary:
General Background

Versicolorin B is an intermediate in the biosynthesis of the mycotoxin sterigmatocystin. sterigmatocystin and dihydrosterigmatocystin are intermediates in the biosynthesis of the B-group and G-group aflatoxins, which constitute the major groups of naturally occurring aflatoxins. The production of aflatoxins by some strains of several Aspergillus species has been extensively studied. However many species, including the model organism Emericella nidulans (previously known as Aspergullus nidulans), produce only sterigmatocystin as a final product (in [PMID 18486503]). Aspergillus parasiticus produces both B- and G-group aflatoxins from sterigmatocystin and dihydrosterigmatocystin, while Aspergillus flavus produces only B-group aflatoxins. The biological role of these mycotoxins in fungi remains unclear (in [PMID 17620135, 18246345] and reviewed in [PMID 15022028]).

Aflatoxins are highly toxic and carcinogenic crop contaminants that create major economic and public health problems worldwide. Much research has been focused on identifying compounds that inhibit aflatoxin biosynthesis. aflatoxin B1 is metabolized by mammalian liver cytochrome P450 enzymes to a mutagenic epoxide that covalently binds to DNA. Its genotoxic mechanism of action has been studied in yeast [PMID 8968101, 9771940]. Other species, such as Aspergillus oryzae and Aspergillus sojae, are unable to produce aflatoxins and are used in food fermentation [PMID 17665189].

Most of the aflatoxin biosynthetic genes are clustered in Aspergilli and are positively regulated by gene aflR (in [PMID 17620135, 16448506, 16108793, 15094053, 7618880, 16535712] and reviewed in [PMID 15022028] and [PMID 15006741]). The enzyme reactions and biosynthetic intermediates in the aflatoxin biosynthetic pathway have been reviewed in detail [PMID 15022028]. See MetaCyc pathways (1'S,5'S)-averufin biosynthesis, sterigmatocystin biosynthesis, aflatoxins B1 and G1 biosynthesis, aflatoxins B2 and G2 biosynthesis and superpathway of aflatoxin biosynthesis.

About This Pathway

The conversion of (1'S,5'S)-averufin to versicolorin B appears to involve a main pathway and a side pathway. These form a metabolic grid, or network thought to be regulated by NADPH levels in the cell [PMID 12513978, 1770361]. In the main pathway, a stereospecific monooxygenase converts (1'S,5'S)-averufin to hydroxyversicolorone, followed by another monooxygenase that converts this compound to versiconal hemiacetal acetate. At least one cytosolic esterase converts versiconal hemiacetal acetate to versiconal. Under physiological conditions a cyclase stereospecific for the (2'S) configuration of versiconal converts it to the (1'R,2'S) configuration of versicolorin B. The substrates hydroxyversicolorone, versiconal hemiacetal acetate and versiconal are probably racemic. Under physiological conditions the (2'R) configuration of versiconal spontaneously forms the (2'S) configuration, resulting in production of optically pure (1'R,2'S) configuration of versicolorin B by the cyclase in the pathway. This compound determines the (1'R,2'S)-bisfuran configuration of versicolorin A, sterigmatocystin and the aflatoxins [PMID 8368837]. In the side pathway, a reductase/dehydrogenase can utilize hydroxyversicolorone, versiconal hemiacetal acetate and versiconal as substrates, the products of which are also substrates for the main pathway enzymes. Reviewed in detail in [PMID 15022028].

versicolorin B is a branch point in the pathway. In one branch it can be converted to versicolorin A and subsequently to sterigmatocystin, aflatoxin B1 and aflatoxin G1. In the other branch it can be converted directly to dihydrosterigmatocystin by a series of uncharacterized reactions and then to aflatoxin B2 and aflatoxin G2 (reviewed in detail in [PMID 15022028]). This is indicated by the pathway links.
